Organism: Homo sapiens

Regulation collected from pathway and interaction resources:
- AR (Androgen receptor) regulates transcription of [this gene product] [HTRIdb; PMID 20610535]

Intercellular roles and location: intracellular

Target: IFI44L
Identifier: Q53G44
Protein name: Interferon-induced protein 44-like